SynGO synapse annotation of Ap2a1
Organism: Mus musculus
Type: Gene Ontology causal activity model
Rationale: Figure 11 (P,Q) shows α-adaptin localization at the postsynaptic membrane, to the side of the spine and near the PSD, using immunogold labeling in excitatory asymmetric synapses of the mouse hippocampal CA1 region. The α-adaptin antibody is specific to AP2A1. Experimental description: "Three male C57BL/6 mice in the 10th to 12th postnatal weeks (CLEA Japan) were used for each analysis, including in situ hybridization, immunostaining, immunoelectron microscopy, and immunoblotting assays" antibody: BD Biosciences Cat# 610501, RRID:AB_397867 according to PMID:34820873 table 1, this antibody is reactive to AP2A1L (αAL) and AP2A1S (αAS) but not AP2A2 (αC)

Annotated activities:
1. activity of Ap2a1 [PMID 32341099]
   occurs in: postsynaptic endocytic zone (part of glutamatergic synapse (part of hippocampal formation)) [PMID 32341099]

Gene products: Ap2a1